Automatic matches of the figure's words to Homo sapiens gene names (unchecked): CXCL12, CXCR4, SMAD2, SMAD3

Caption: CXCL12/CXCR4 signaling and related pathways in HCC progression. CXCL12/CXCR4 signaling regulates the PI3K pathway and SHH expression, which correlates with tumor growth and cancer stem cell regeneration. In addition, CXCL12/CXCR4 signaling regulates the RAF/MEK/ERK signaling pathway for cell proliferation. The CXCL12/CXCR4 pathway crosstalks with TGF-β signaling to enhance cancer cell migration. Activated EphA1 promotes the homing of endothelial progenitor cells to HCC for tumor neovascularization. CXCL12, C-X-C chemokine ligand 12; CXCR4, C-X-C chemokine receptor 4; HCC, hepatocellular carcinoma; PI3K, phosphoinositide-3 kinase; TGFβR, transforming growth factor β receptor; MEK, mitogen-activated protein kinase kinase; ERK, extracellular-related kinase; EphA1, ephrin receptor A1.
Paper: Role of C-X-C chemokine ligand 12/C-X-C chemokine receptor 4 in the progression of hepatocellular carcinoma. Kuo-Shyang Jeng, et al. Oncol Lett. 2017 Aug;14(2):1905-1910. PMC5529928, F1
Pathway figure: CXCL12/CXCR4 signaling and related pathways in HCC progression
